Glucocorticoid biosynthesis in Mesocricetus auratus (Golden hamster)

Class: Steroid biosynthesis

Member: Cytochrome P450 11B1, mitochondrial, gene CYP11B1, UniProt P97720, EC 1.14.15.4
  a steroid + 2 reduced [adrenodoxin] + O2 + 2 H(+) => an 11beta-hydroxysteroid + 2 oxidized [adrenodoxin] + H2O [RHEA:15629]
  11-deoxycortisol + 2 reduced [adrenodoxin] + O2 + 2 H(+) => cortisol + 2 oxidized [adrenodoxin] + H2O [RHEA:46100]
  21-hydroxyprogesterone + 2 reduced [adrenodoxin] + O2 + 2 H(+) => corticosterone + 2 oxidized [adrenodoxin] + H2O [RHEA:46104]
  21-hydroxyprogesterone + 2 reduced [adrenodoxin] + O2 + 2 H(+) => 18-hydroxy-11-deoxycorticosterone + 2 oxidized [adrenodoxin] + H2O [RHEA:76151]
  21-hydroxyprogesterone + 2 reduced [adrenodoxin] + O2 + 2 H(+) => 19-hydroxy-11-deoxycorticosterone + 2 oxidized [adrenodoxin] + H2O [RHEA:76155]
  cortisol + 2 reduced [adrenodoxin] + O2 + 2 H(+) => 18-hydroxycortisol + 2 oxidized [adrenodoxin] + H2O [RHEA:76019]
  11-deoxycortisol + 2 reduced [adrenodoxin] + O2 + 2 H(+) => 18-hydroxy-11-deoxycortisol + 2 oxidized [adrenodoxin] + H2O [RHEA:76163]
  androst-4-ene-3,17-dione + 2 reduced [adrenodoxin] + O2 + 2 H(+) => 11beta-hydroxyandrost-4-ene-3,17-dione + 2 oxidized [adrenodoxin] + H2O [RHEA:84071]
  testosterone + 2 reduced [adrenodoxin] + O2 + 2 H(+) => 11beta,17beta-dihydroxyandrost-4-ene-3-one + 2 oxidized [adrenodoxin] + H2O [RHEA:86455]
  Cofactors: heme
  Location: Mitochondrion inner membrane; Peripheral membrane protein
  Function: A cytochrome P450 monooxygenase involved in the biosynthesis of adrenal corticoids (By similarity). Catalyzes a variety of reactions that are essential for many species, including detoxification, defense, and the formation of endogenous chemicals like steroid hormones (By similarity). Steroid 11beta, 18- and 19-hydroxylase with preferred regioselectivity at 11beta, then 18, and lastly 19. Catalyzes the hydroxylation of 11-deoxycortisol and 11-deoxycorticosterone (21-hydroxyprogesterone) at 11beta position, yielding cortisol or corticosterone, respectively, but cannot produce aldosterone (By similarity). Mechanistically, uses molecular oxygen inserting one oxygen atom into a substrate for hydroxylation and reducing the second into a water molecule. Two electrons are provided by NADPH via a two-protein mitochondrial transfer system comprising flavoprotein FDXR (adrenodoxin/ferredoxin reductase) and nonheme iron-sulfur protein FDX1 or FDX2 (adrenodoxin/ferredoxin). Due to its lack of 18-oxidation activity, it is incapable of generating aldosterone. Besides its role in the biosynthesis of mineralocorticoids and glucocorticoids, it can also participate in the androgen metabolic pathway, converting androst-4-ene-3,17-dione to 11beta-hydroxyandrost-4-ene-3,17-dione, and testosterone (17beta-hydroxy-4-androsten-3-one) to 11beta,17beta-dihydroxyandrost-4-ene-3-one (By similarity).
  Evidence for the pathway: by similarity
Member: Steroid 17-alpha-hydroxylase/17,20 lyase, gene CYP17A1, UniProt P70687, EC 1.14.14.19, 1.14.14.32
  a C21-steroid + reduced [NADPH--hemoprotein reductase] + O2 => a 17alpha-hydroxy-C21-steroid + oxidized [NADPH--hemoprotein reductase] + H2O + H(+) [RHEA:65760]
  progesterone + reduced [NADPH--hemoprotein reductase] + O2 => 17alpha-hydroxyprogesterone + oxidized [NADPH--hemoprotein reductase] + H2O + H(+) [RHEA:46308]
  pregnenolone + reduced [NADPH--hemoprotein reductase] + O2 => 17alpha-hydroxypregnenolone + oxidized [NADPH--hemoprotein reductase] + H2O + H(+) [RHEA:50236]
  17alpha-hydroxyprogesterone + reduced [NADPH--hemoprotein reductase] + O2 => androst-4-ene-3,17-dione + acetate + oxidized [NADPH--hemoprotein reductase] + H2O + 2 H(+) [RHEA:14753]
  17alpha-hydroxyprogesterone + reduced [NADPH--hemoprotein reductase] + O2 => 16alpha,17alpha-dihydroxyprogesterone + oxidized [NADPH--hemoprotein reductase] + H2O + H(+) [RHEA:53216]
  16alpha,17alpha-dihydroxyprogesterone + reduced [NADPH--hemoprotein reductase] + O2 => 6beta,16alpha,17alpha-trihydroxyprogesterone + oxidized [NADPH--hemoprotein reductase] + H2O + H(+) [RHEA:53220]
  17alpha-hydroxypregnenolone + reduced [NADPH--hemoprotein reductase] + O2 => 3beta-hydroxyandrost-5-en-17-one + acetate + oxidized [NADPH--hemoprotein reductase] + H2O + 2 H(+) [RHEA:50244]
  16alpha,17alpha-dihydroxypregnenolone + reduced [NADPH--hemoprotein reductase] + O2 => 3beta,16alpha-dihydroxy-androst-5-en-17-one + acetate + oxidized [NADPH--hemoprotein reductase] + H2O + 2 H(+) [RHEA:53224]
  3beta-hydroxyandrost-5-en-17-one + reduced [NADPH--hemoprotein reductase] + O2 => 3beta,16alpha-dihydroxy-androst-5-en-17-one + oxidized [NADPH--hemoprotein reductase] + H2O + H(+) [RHEA:47220]
  androst-4-ene-3,17-dione + reduced [NADPH--hemoprotein reductase] + O2 => 16alpha-hydroxyandrost-4-ene-3,17-dione + oxidized [NADPH--hemoprotein reductase] + H2O + H(+) [RHEA:53228]
  Cofactors: heme
  Regulation: Regulated predominantly by intracellular cAMP levels. The 17,20-lyase activity is stimulated by cytochrome b5, which acts as an allosteric effector increasing the Vmax of the lyase activity.
  Location: Endoplasmic reticulum membrane. Microsome membrane
  Function: A cytochrome P450 monooxygenase involved in corticoid and androgen biosynthesis. Catalyzes 17-alpha hydroxylation of C21 steroids, which is common for both pathways. A second oxidative step, required only for androgen synthesis, involves an acyl-carbon cleavage. The 17-alpha hydroxy intermediates, as part of adrenal glucocorticoids biosynthesis pathway, are precursors of cortisol. Hydroxylates steroid hormones, pregnenolone and progesterone to form 17-alpha hydroxy metabolites, followed by the cleavage of the C17-C20 bond to form C19 steroids, dehydroepiandrosterone (DHEA) and androstenedione. Has 16-alpha hydroxylase activity. Catalyzes 16-alpha hydroxylation of 17-alpha hydroxy pregnenolone, followed by the cleavage of the C17-C20 bond to form 16-alpha-hydroxy DHEA. Also 16-alpha hydroxylates androgens, relevant for estriol synthesis. Mechanistically, uses molecular oxygen inserting one oxygen atom into a substrate, and reducing the second into a water molecule, with two electrons provided by NADPH via cytochrome P450 reductase (CPR; NADPH-ferrihemoprotein reductase).
  Evidence for the pathway: by similarity
